Relations of Homo sapiens RELB in PhosphoSitePlus, through Pathway Commons

RELB has its phosphorylation controlled by CHUK [PMID 25267645]; GSK3B [PMID 18669648, 19690332, 20068231, 21217772, 21983960, 23312004 and 5 more]; IKBKB [PMID 25267645].
RELB has its state changed by CHUK [PMID 11239468, 11687592, 15140882, 25267645].